Possible Homo sapiens genes, matched automatically to the figure's text: PTEN, PDK1, MDM2, ACSL4, ACLY, SCD, FASN, TSC2, TSC1

Caption: Schematic overview of acyl chain-dependent regulation of oncogenic signaling networks in cancer.30,43,44,69 This schematic illustrates how acyl-chain remodeling interfaces with oncogenic signaling networks, acting through three interconnected mechanisms: modulation of membrane biophysical properties, direct effects on lipid–protein interactions, and generation of bioactive lipid species. In this context, lipid metabolic enzymes function as chemical control points that couple phospholipid remodeling to signaling specificity and downstream cellular outcomes. The figure is anchored on the PI3K/AKT/mTOR and PIP2/PI[3,4,5]P3 signaling networks, which represent central regulators of cell proliferation, survival, metabolism, and cancer progression. These pathways are initiated by growth factor stimulation of receptor tyrosine kinases (RTKs) and by signaling through G-protein coupled receptors (GPCRs). RTK activation leads to RAS-mediated phosphorylation of RAF, MEK, and ERK, thereby promoting cell proliferation, migration, and survival. RTKs also activate class IA PI3K complexes, while GPCRs activate both class IA and IB PI3K complexes, which catalyze the conversion of phosphatidylinositol bisphosphate (PIP2) to phosphatidylinositol 3,4,5-trisphosphate (PI[3,4,5]P3), a process negatively regulated by PTEN. PI[3,4,5]P3 recruits PDK1 and AKT to the plasma membrane, where AKT is activated by PDK1 and mTORC2. Activated AKT phosphorylates multiple downstream effectors, including MDM2, GSK3, FOXO, TSC1/2, and NF-κB, thereby regulating apoptosis, autophagy, cell-cycle progression, cell growth, migration, proliferation, survival, protein synthesis, and metabolism. AKT signaling further converges on cell-cycle control through regulators such as the p21/Rb/E2F axis and intersects with p53-dependent pathways, as well as on lipid-metabolic control through SREBP1 and key enzymes including ACLY, SCD, ACC, and FASN, linking PI3K/AKT pathway activation to de novo fatty acid synthesis, proliferative capacity, and metastatic potential. Additional abbreviations: ACC, acetyl-CoA carboxylase alpha; ACLY, ATP citrate lyase; ACSL4, Long-chain-fatty-acid-CoA ligase 4; AKT, AKT serine/threonine kinase; cMyc, MYC proto-oncogene; E2F, E2F transcription factor family; ERK, extracellular signal-regulated kinase; FASN, fatty acid synthase; FOXO, forkhead box O transcription factor; GSK3, glycogen synthase kinase 3, MEK, mitogen-activated protein kinase kinase (MAP2K); MDM2, mouse double minute 2 homolog; mTORC1, mechanistic target of rapamycin complex 1; mTORC2, mechanistic target of rapamycin complex 2; p21, cyclin-dependent kinase inhibitor 1A (CDKN1A); p53, tumor protein p53; p85, PI3K regulatory subunit; p110α, PI3K catalytic subunit alpha; p110β, PI3K catalytic subunit beta; p110δ, PI3K catalytic subunit delta; p110γ, PI3K catalytic subunit gamma; p87, PI3K regulatory subunit (class IB); PDK1, 3-phosphoinositide-dependent protein kinase 1; PI3K, phosphoinositide 3-kinase; PIP2, phosphatidylinositol bisphosphate; PIP3, phosphatidylinositol trisphosphate; PTEN; phosphatase and tensin homolog; RAF, rapidly accelerated fibrosarcoma kinase; RAS, rat sarcoma GTPase; RB, retinoblastoma protein; SCD, stearoyl-CoA desaturase; SHIP1, Src homology 2 (SH2) domain containing inositol polyphosphate 5-phosphatase 1 or inositol-polyphosphate 5-phosphatase domain (INPP5D); SREBP1, sterol regulatory element-binding protein 1; TSC1/2, tuberous sclerosis complex 1 and 2
Paper: Decoding protein-phospholipid interaction networks in cancer: the role of acyl-chain remodeling. Berit Blume, et al. RSC Chem Biol. 2026 Apr 23;7(6). PMC13140690, F1
Pathway figure: Decoding protein-phospholipid interaction networks in cancer: the role of acyl-chain remodeling
